Drug: Mifamurtide (USAN)
KEGG drug D06619
Also called: Mifamurtide hydrate; Mepact (TN)

[Properties]
- Formula: C59H108N6O19P. Na. xH2O

[Efficacy]
- Antineoplastic

[Targets]
- TLR4 (CD284)
- NOD2

[Pathways of the targets]
- NF-kappa B signaling pathway (hsa04064)
- Toll-like receptor signaling pathway (hsa04620)
- NOD-like receptor signaling pathway (hsa04621)
- TNF signaling pathway (hsa04668)

[Classification]
- Anatomical Therapeutic Chemical (ATC) classification > L ANTINEOPLASTIC AND IMMUNOMODULATING AGENTS > L03 IMMUNOSTIMULANTS > L03A IMMUNOSTIMULANTS > L03AX Other immunostimulants > L03AX15 Mifamurtide
- Target-based classification of drugs > Signaling molecules and receptors > Pattern recognition receptors > Toll-like receptors > TLR4 (CD284)
- Target-based classification of drugs > Signaling molecules and receptors > Pattern recognition receptors > NOD-like receptors > NOD2
- New drug approvals in Europe [br08329.html] > European public assessment reports (EPAR) authorised medicine

[Comment]
- Peptides with muramic acid
- Osteosarcoma
- ATC code: L03AX15

[Cross-references]
- CAS: 838853-48-8
- PubChem: 47208270
- LigandBox: D06619
